EC 3.4.24.86: ADAM 17 endopeptidase (BRENDA) (part 6 of 14)
Reaction: Narrow endopeptidase specificity. Cleaves Pro-Leu-Ala-Gln-Ala-/-Val-Arg-Ser-Ser-Ser in the membrane-bound, 26-kDa form of tumor necrosis factor alpha (TNFalpha). Similarly cleaves other membrane-anchored, cell-surface proteins to 'shed' the extracellular domains
IC50 in Homo sapiens: 0.0000023 mM for N-[1-(1,1-dimethylprop-2-yn-1-yl)-4-[2-(hydroxyamino)-2-oxoethyl]piperidin-4-yl]-4-[(2-methylquinolin-4-yl)methoxy]benzamide [Murumkar 2009]; 0.0000023 mM for 1-(2,2-dimethylpropanoyl)-N-hydroxy-4-[[([4-[(2-methylquinolin-4-yl)methoxy]phenyl]carbonyl)amino]methyl]piperidine-4-carboxamide [Murumkar 2009]; 0.0000023 mM for N-hydroxy-4-[[([4-[(2-methylquinolin-4-yl)methoxy]phenyl]carbonyl)amino]methyl]tetrahydro-2H-pyran-4-carboxamide [Murumkar 2009]; 0.0000024 mM for tert-butyl 4-(hydroxycarbamoyl)-4-[[([4-[(2-methylquinolin-4-yl)methoxy]phenyl]carbonyl)amino]methyl]piperidine-1-carboxylate [Murumkar 2009]; 0.0000025 mM for N-hydroxy-1-methyl-4-[([4-[(2-methylquinolin-4-yl)methyl]phenyl]carbonyl)amino]pyrrolidine-3-carboxamide [Murumkar 2009]; 0.0000026 mM for N-[1-(2-fluoroethyl)-4-[2-(hydroxyamino)-2-oxoethyl]piperidin-4-yl]-4-[(2-methylquinolin-4-yl)methoxy]benzamide [Murumkar 2009]; 0.0000026 mM for 3-([[4-(1,3-dihydrofuro[3,4-b]quinolin-9-ylmethyl)phenyl]carbonyl]amino)-N-hydroxytetrahydro-2H-pyran-2-carboxamide [Murumkar 2009]; 0.0000026 mM for N-[1-(2,2-dimethylpropyl)-4-[2-(hydroxyamino)-2-oxoethyl]piperidin-4-yl]-4-[(2-methylquinolin-4-yl)methoxy]benzamide [Murumkar 2009]; 0.0000027 mM for N-[4-[2-(hydroxyamino)-2-oxoethyl]-1-propanoylpiperidin-4-yl]-4-[(2-methylquinolin-4-yl)methoxy]benzamide [Murumkar 2009]; 0.0000028 mM for 4-[2-(hydroxyamino)-2-oxoethyl]-N,N-dimethyl-4-[([4-[(2-methylquinolin-4-yl)methoxy]phenyl]carbonyl)amino]piperidine-1-carboxamide [Murumkar 2009]; 0.0000031 mM for N-[4-[2-(hydroxyamino)-2-oxoethyl]-1-methylpiperidin-4-yl]-4-[(2-methylquinolin-4-yl)methoxy]benzamide [Murumkar 2009]; 0.0000032 mM for 3-[4-[2-(hydroxyamino)-2-oxoethyl]-4-[([4-[(2-methylquinolin-4-yl)methoxy]phenyl]carbonyl)amino]piperidin-1-yl]propanoic acid [Murumkar 2009]; 0.0000033 mM for methyl 3-(hydroxycarbamoyl)-4-[([4-[(2-methylquinolin-4-yl)methyl]phenyl]carbonyl)amino]pyrrolidine-1-carboxylate [Murumkar 2009]; 0.0000035 mM for N-hydroxy-4-[([4-[(2-methylquinolin-4-yl)oxy]phenyl]carbonyl)amino]pyrrolidine-3-carboxamide [Murumkar 2009]; 0.0000037 mM for N-[1-tert-butyl-4-[2-(hydroxyamino)-2-oxoethyl]piperidin-4-yl]-4-[(2-methylquinolin-4-yl)methoxy]benzamide [Murumkar 2009]; 0.0000043 mM for N-hydroxy-4-[([4-[(2-methylquinolin-4-yl)methyl]phenyl]carbonyl)amino]-1-prop-2-yn-1-ylpyrrolidine-3-carboxamide [Murumkar 2009]; 0.0000049 mM for N-hydroxy-4-[[([4-[(2-methylquinolin-4-yl)methoxy]phenyl]carbonyl)amino]methyl]piperidine-4-carboxamide [Murumkar 2009]
IC50 in Homo sapiens: 0.0000063 mM for N-hydroxy-4-[([4-[(2-methylquinolin-4-yl)methoxy]phenyl]carbonyl)amino]pyrrolidine-3-carboxamide [Murumkar 2009]; 0.0000077 mM for N-[1-[2-(hydroxyamino)-2-oxoethyl]cyclohexyl]-4-[(2-methylquinolin-4-yl)methoxy]benzamide [Murumkar 2009]; 0.0000078 mM for 3-[([4-[(3-ethyl-2-methylquinolin-4-yl)methyl]phenyl]carbonyl)amino]-N-hydroxytetrahydro-2H-pyran-2-carboxamide [Murumkar 2009]; 0.0000086 mM for N-[[1-(hydroxycarbamoyl)cyclohexyl]methyl]-4-[(2-methylquinolin-4-yl)methoxy]benzamide [Murumkar 2009]; 0.000011 mM for N-hydroxy-4-[[([4-[(2-methylquinolin-4-yl)methoxy]phenyl]carbonyl)amino]methyl]-1-propylpiperidine-4-carboxamide [Murumkar 2009]; 0.000097 mM for N-[4-[2-(hydroxyamino)-2-oxoethyl]tetrahydro-2H-pyran-4-yl]-4-[(2-methylquinolin-4-yl)methyl]benzamide [Murumkar 2009]; 0.000175 mM for N-hydroxy-2-(2-oxo-2H-chromen-3-yl)acetamide (in 25 mM Tris-HCl buffer, pH 9.0, 0.0025 mM ZnCl2 and 0.005% (v/v) Brij-35, at 37°C) [Zhao 2011]; 0.000317 mM for GM6001 (in 25 mM Tris-HCl buffer, pH 9, 0.0025 mM ZnCl2 and 0.005% (v/v) Brij-35, at 37°C) [Zhao 2011]; 0.00432 mM for 4-(cyclopentylmethyl)-5-(4-hydroxybenzyl)-1-[1-(2-[[6-(4-hydroxybenzyl)-2,3-dioxopiperazin-1-yl]methyl]pyrrolidin-1-yl)-3-(naphthalen-2-yl)propan-2-yl]piperazine-2,3-dione (pH 7.5, 22°C) [Kuruppu 2014]; 0.00536 mM for 4-(2-butylbenzyl)-5-(4-hydroxybenzyl)-1-[1-(2-[[6-(4-hydroxybenzyl)-2,3-dioxopiperazin-1-yl]methyl]pyrrolidin-1-yl)-3-(naphthalen-2-yl)propan-2-yl]piperazine-2,3-dione (pH 7.5, 22°C) [Kuruppu 2014]; 0.017 mM for 4-(cyclopentylmethyl)-1-[1-[2-[(2,3-dioxo-6-propylpiperazin-1-yl)methyl]pyrrolidin-1-yl]-3-(4-hydroxyphenyl)propan-2-yl]-5-(4-hydroxybenzyl)piperazine-2,3-dione (pH 7.5, 22°C) [Minond 2012]; 0.018 mM for 4-(cyclopentylmethyl)-1-[1-[2-[(2,3-dioxo-6-propylpiperazin-1-yl)methyl]pyrrolidin-1-yl]-3-(4-hydroxyphenyl)propan-2-yl]-5-(4-hydroxybenzyl)piperazine-2,3-dione (pH 7.5, 22°C) [Minond 2012]; 0.031 mM for 4-(2-butylbenzyl)-1-[1-[2-[(2,3-dioxo-6-propylpiperazin-1-yl)methyl]pyrrolidin-1-yl]-3-(4-hydroxyphenyl)propan-2-yl]-5-(4-hydroxybenzyl)piperazine-2,3-dione (pH 7.5, 22°C) [Minond 2012]; 0.032 mM for 4-(cyclopentylmethyl)-1-[1-[2-[(2,3-dioxo-6-propylpiperazin-1-yl)methyl]pyrrolidin-1-yl]-3-(4-hydroxyphenyl)propan-2-yl]-5-(4-hydroxybenzyl)piperazine-2,3-dione (pH 7.5, 22°C) [Minond 2012]; 0.034 mM for 4-(cyclopentylmethyl)-5-(4-hydroxybenzyl)-1-[1-(2-[[6-(4-hydroxybenzyl)-2,3-dioxopiperazin-1-yl]methyl]pyrrolidin-1-yl)-3-(4-hydroxyphenyl)propan-2-yl]piperazine-2,3-dione (pH 7.5, 22°C) [Minond 2012]
IC50 in Homo sapiens: 0.035 mM for 4-(cyclopentylmethyl)-5-(4-hydroxybenzyl)-1-[1-(2-[[6-(4-hydroxybenzyl)-2,3-dioxopiperazin-1-yl]methyl]pyrrolidin-1-yl)-3-(4-hydroxyphenyl)propan-2-yl]piperazine-2,3-dione (pH 7.5, 22°C) [Minond 2012]; 0.038 mM for 4-(cyclopentylmethyl)-5-(4-hydroxybenzyl)-1-[1-(2-[[6-(4-hydroxybenzyl)-2,3-dioxopiperazin-1-yl]methyl]pyrrolidin-1-yl)-3-(4-hydroxyphenyl)propan-2-yl]piperazine-2,3-dione (pH 7.5, 22°C) [Minond 2012]; 0.039 mM for 4-(2-butylbenzyl)-1-[1-[2-[(2,3-dioxo-6-propylpiperazin-1-yl)methyl]pyrrolidin-1-yl]-3-(4-hydroxyphenyl)propan-2-yl]-5-(4-hydroxybenzyl)piperazine-2,3-dione (pH 7.5, 22°C) [Minond 2012]; 0.04 mM for 4-(2-butylbenzyl)-1-[1-[2-[(2,3-dioxo-6-propylpiperazin-1-yl)methyl]pyrrolidin-1-yl]-3-(4-hydroxyphenyl)propan-2-yl]-5-(4-hydroxybenzyl)piperazine-2,3-dione (pH 7.5, 22°C) [Minond 2012]; 0.042 mM for 4-(cyclopentylmethyl)-5-(4-hydroxybenzyl)-1-[1-(2-[[6-(4-hydroxybenzyl)-2,3-dioxopiperazin-1-yl]methyl]pyrrolidin-1-yl)-3-(4-hydroxyphenyl)propan-2-yl]piperazine-2,3-dione (pH 7.5, 22°C) [Minond 2012]; 0.045 mM for 4-(2-butylbenzyl)-1-[1-[2-[(2,3-dioxo-6-propylpiperazin-1-yl)methyl]pyrrolidin-1-yl]-3-(4-hydroxyphenyl)propan-2-yl]-5-(4-hydroxybenzyl)piperazine-2,3-dione (pH 7.5, 22°C) [Minond 2012]; 0.05 mM for 1-[1-[2-[(2,3-dioxo-6-propylpiperazin-1-yl)methyl]pyrrolidin-1-yl]-3-(4-hydroxyphenyl)propan-2-yl]-5-(4-hydroxybenzyl)-4-[3-adamantylpropyl]piperazine-2,3-dione (pH 7.5, 22°C) [Minond 2012]; 0.05 mM for 4-(2-butylbenzyl)-5-(4-hydroxybenzyl)-1-[1-(2-[[6-(4-hydroxybenzyl)-2,3-dioxopiperazin-1-yl]methyl]pyrrolidin-1-yl)-3-(4-hydroxyphenyl)propan-2-yl]piperazine-2,3-dione (pH 7.5, 22°C) [Minond 2012]; 0.051 mM for 1-[1-[2-[(2,3-dioxo-6-propylpiperazin-1-yl)methyl]pyrrolidin-1-yl]-3-(naphthalen-2-yl)propan-2-yl]-5-(4-hydroxybenzyl)-4-[3-adamantylpropyl]piperazine-2,3-dione (pH 7.5, 22°C) [Minond 2012]; 0.051 mM for 4-(cyclopentylmethyl)-1-[1-[2-[(2,3-dioxo-6-propylpiperazin-1-yl)methyl]pyrrolidin-1-yl]-3-(naphthalen-2-yl)propan-2-yl]-5-(4-hydroxybenzyl)piperazine-2,3-dione (pH 7.5, 22°C) [Minond 2012]; 0.053 mM for 4-(2-butylbenzyl)-5-(4-hydroxybenzyl)-1-[1-(2-[[6-(4-hydroxybenzyl)-2,3-dioxopiperazin-1-yl]methyl]pyrrolidin-1-yl)-3-(4-hydroxyphenyl)propan-2-yl]piperazine-2,3-dione (pH 7.5, 22°C) [Minond 2012]; 0.054 mM for 1-[1-[2-[(2,3-dioxo-6-propylpiperazin-1-yl)methyl]pyrrolidin-1-yl]-3-(4-hydroxyphenyl)propan-2-yl]-5-(4-hydroxybenzyl)-4-[3-adamantylpropyl]piperazine-2,3-dione (pH 7.5, 22°C) [Minond 2012]; 0.054 mM for 4-(2-butylbenzyl)-1-[1-[2-[(2,3-dioxo-6-propylpiperazin-1-yl)methyl]pyrrolidin-1-yl]-3-(naphthalen-2-yl)propan-2-yl]-5-(4-hydroxybenzyl)piperazine-2,3-dione (pH 7.5, 22°C) [Minond 2012]
IC50 in Homo sapiens: 0.054 mM for 4-(2-butylbenzyl)-5-(4-hydroxybenzyl)-1-[1-(2-[[6-(4-hydroxybenzyl)-2,3-dioxopiperazin-1-yl]methyl]pyrrolidin-1-yl)-3-(naphthalen-2-yl)propan-2-yl]piperazine-2,3-dione (pH 7.5, 22°C) [Minond 2012]; 0.056 mM for 4-(2-butylbenzyl)-1-[1-[2-[(2,3-dioxo-6-propylpiperazin-1-yl)methyl]pyrrolidin-1-yl]-3-(naphthalen-2-yl)propan-2-yl]-5-(4-hydroxybenzyl)piperazine-2,3-dione (pH 7.5, 22°C) [Minond 2012]; 0.056 mM for 4-(cyclopentylmethyl)-1-[1-[2-[(2,3-dioxo-6-propylpiperazin-1-yl)methyl]pyrrolidin-1-yl]-3-(naphthalen-2-yl)propan-2-yl]-5-(4-hydroxybenzyl)piperazine-2,3-dione (pH 7.5, 22°C) [Minond 2012]; 0.056 mM for 5-(4-hydroxybenzyl)-1-[1-(2-[[6-(4-hydroxybenzyl)-2,3-dioxopiperazin-1-yl]methyl]pyrrolidin-1-yl)-3-(4-hydroxyphenyl)propan-2-yl]-4-[3-adamantylpropyl]piperazine-2,3-dione (pH 7.5, 22°C) [Minond 2012]; 0.057 mM for 4-(2-butylbenzyl)-5-(4-hydroxybenzyl)-1-[1-(2-[[6-(4-hydroxybenzyl)-2,3-dioxopiperazin-1-yl]methyl]pyrrolidin-1-yl)-3-(naphthalen-2-yl)propan-2-yl]piperazine-2,3-dione (pH 7.5, 22°C) [Minond 2012]; 0.058 mM for 1-[1-[2-[(2,3-dioxo-6-propylpiperazin-1-yl)methyl]pyrrolidin-1-yl]-3-(naphthalen-2-yl)propan-2-yl]-5-(4-hydroxybenzyl)-4-[3-adamantylpropyl]piperazine-2,3-dione (pH 7.5, 22°C) [Minond 2012]; 0.058 mM for 4-(2-butylbenzyl)-5-(4-hydroxybenzyl)-1-[1-(2-[[6-(4-hydroxybenzyl)-2,3-dioxopiperazin-1-yl]methyl]pyrrolidin-1-yl)-3-(4-hydroxyphenyl)propan-2-yl]piperazine-2,3-dione (pH 7.5, 22°C) [Minond 2012]; 0.059 mM for 1-[1-[2-[(2,3-dioxo-6-propylpiperazin-1-yl)methyl]pyrrolidin-1-yl]-3-(4-hydroxyphenyl)propan-2-yl]-5-(4-hydroxybenzyl)-4-[3-adamantylpropyl]piperazine-2,3-dione (pH 7.5, 22°C) [Minond 2012]; 0.059 mM for 4-(2-butylbenzyl)-5-(4-hydroxybenzyl)-1-[1-(2-[[6-(4-hydroxybenzyl)-2,3-dioxopiperazin-1-yl]methyl]pyrrolidin-1-yl)-3-(4-hydroxyphenyl)propan-2-yl]piperazine-2,3-dione (pH 7.5, 22°C) [Minond 2012]; 0.06 mM for 1-[1-[2-[(2,3-dioxo-6-propylpiperazin-1-yl)methyl]pyrrolidin-1-yl]-3-(4-hydroxyphenyl)propan-2-yl]-5-(4-hydroxybenzyl)-4-[3-adamantylpropyl]piperazine-2,3-dione (pH 7.5, 22°C) [Minond 2012]; 0.06 mM for 5-(4-hydroxybenzyl)-1-[1-(2-[[6-(4-hydroxybenzyl)-2,3-dioxopiperazin-1-yl]methyl]pyrrolidin-1-yl)-3-(4-hydroxyphenyl)propan-2-yl]-4-[3-adamantylpropyl]piperazine-2,3-dione (pH 7.5, 22°C) [Minond 2012]; 0.061 mM for 5-(4-hydroxybenzyl)-1-[1-(2-[[6-(4-hydroxybenzyl)-2,3-dioxopiperazin-1-yl]methyl]pyrrolidin-1-yl)-3-(naphthalen-2-yl)propan-2-yl]-4-[3-adamantylpropyl]piperazine-2,3-dione (pH 7.5, 22°C) [Minond 2012]
IC50 in Homo sapiens: 0.062 mM for 5-(4-hydroxybenzyl)-1-[1-(2-[[6-(4-hydroxybenzyl)-2,3-dioxopiperazin-1-yl]methyl]pyrrolidin-1-yl)-3-(4-hydroxyphenyl)propan-2-yl]-4-[3-adamanylpropyl]piperazine-2,3-dione (pH 7.5, 22°C) [Minond 2012]; 0.066 mM for 4-(cyclopentylmethyl)-5-(4-hydroxybenzyl)-1-[1-(2-[[6-(4-hydroxybenzyl)-2,3-dioxopiperazin-1-yl]methyl]pyrrolidin-1-yl)-3-(naphthalen-2-yl)propan-2-yl]piperazine-2,3-dione (pH 7.5, 22°C) [Minond 2012]; 0.09 mM for 4-(cyclopentylmethyl)-5-(4-hydroxybenzyl)-1-[1-(2-[[6-(4-hydroxybenzyl)-2,3-dioxopiperazin-1-yl]methyl]pyrrolidin-1-yl)-3-(naphthalen-2-yl)propan-2-yl]piperazine-2,3-dione (pH 7.5, 22°C) [Minond 2012]; 0.095 mM for 5-(4-hydroxybenzyl)-1-[1-(2-[[6-(4-hydroxybenzyl)-2,3-dioxopiperazin-1-yl]methyl]pyrrolidin-1-yl)-3-(naphthalen-2-yl)propan-2-yl]-4-[3-adamantylpropyl]piperazine-2,3-dione (pH 7.5, 22°C) [Minond 2012]; 0.000014 mM for INCB3619 (at pH 7.5 and 37°C) [Knapinska 2015]; 0.0042 mM for (5R)-4-(2-((1R,3R)-adamantan-1-yl)ethyl)-5-(4-hydroxybenzyl)-1-((2R)-1-(2-(((R)-6-(4-hydroxybenzyl)-2,3-dioxopiperazin-1-yl)-methyl)pyrrolidin-1-yl)-3-(naphthalen-2-yl)propan-2-yl)piperazine-2,3-dione (at pH 7.5 and 37°C) [Knapinska 2015]; 0.0043 mM for (S)-5-benzyl-1-((R)-1-cyclohexyl-3-((S)-2-(((S)-2,3-dioxo-6-propylpiperazin-1-yl)methyl)pyrrolidin-1-yl)propan-2-yl)-4-phenethylpiperazine-2,3-dione (at pH 7.5 and 37°C) [Knapinska 2015]; 0.0054 mM for (R)-4-(2-((3R,5R,7R)-adamantan-1-yl)ethyl)-1-((S)-1-((S)-2-(((S)-2,3-dioxo-6-propylpiperazin-1-yl)methyl)pyrrolidin-1-yl)-3-(4-hydroxyphenyl)propan-2-yl)-5-(4-hydroxybenzyl)piperazine-2,3-dione (at pH 7.5 and 37°C) [Knapinska 2015]; 0.0054 mM for (S)-1((R)-1((S)-2-(((S)-6-benzyl-2,3-dioxopiperazin-1-yl)methyl)-pyrrolidin-1-yl)-3-cyclohexylpropan-2-yl)-5-(4-hydroxybenzyl)-4-phenethylpiperazine-2,3-dione (at pH 7.5 and 37°C) [Knapinska 2015]; 0.0057 mM for (R)-4-(2-((3R,5R,7R)-adamantan-1-yl)ethyl)-1-((S)-1-(4-hydroxyphenyl)-3-((S)-2-(((R)-6-(naphthalen-2-ylmethyl)-2,3-dioxopiperazin-1-yl)methyl)pyrrolidin-1-yl)propan-2-yl)-5-(naphthalen-2-ylmethyl)piperazine-2,3-dione (at pH 7.5 and 37°C) [Knapinska 2015]; 0.0057 mM for (S)-4-(2-(adamantan-1-yl)ethyl)-5-butyl-1-((S)-1-(4-hydroxyphenyl)-3-((S)-2-(((R)-6-(naphthalen-2-ylmethyl)-2,3-dioxopiperazin-1-yl)methyl)pyrrolidin-1-yl)propan-2-yl)piperazine-2,3-dione (at pH 7.5 and 37°C) [Knapinska 2015]; 0.0059 mM for (S)-4-(2-((3S,5S,7S)-adamantan-1-yl)ethyl)-1-((S)-1-((S)-2-(((S)-2,3-dioxo-6-propylpiperazin-1-yl)methyl)pyrrolidin-1-yl)-3-(4-hydroxyphenyl)propan-2-yl)-5-(4-hydroxybenzyl)piperazine-2,3-dione (at pH 7.5 and 37°C) [Knapinska 2015]
IC50 in Homo sapiens: 0.0065 mM for (S)-4-(2-((3S,5S,7S)-adamantan-1-yl)ethyl)-5-butyl-1-((S)-1-((S)-2-(((S)-2,3-dioxo-6-propylpiperazin-1-yl)methyl)pyrrolidin-1-yl)-3-(4-hydroxyphenyl)propan-2-yl)piperazine-2,3-dione (at pH 7.5 and 37°C) [Knapinska 2015]; 0.0079 mM for (R)-4-(2-((3R,5R,7R)-adamantan-1-yl)ethyl)-1-((S)-1-((S)-2-(((S)-2,3-dioxo-6-propylpiperazin-1-yl)methyl)pyrrolidin-1-yl)-3-(4-hydroxyphenyl)propan-2-yl)-5-(naphthalen-2-ylmethyl)piperazine-2,3-dione (at pH 7.5 and 37°C) [Knapinska 2015]; 0.0081 mM for (S)-4-(2-((3S,5S,7S)-adamantan-1-yl)ethyl)-5-(4-hydroxybenzyl)-1-((S)-1-(4-hydroxyphenyl)-3-((S)-2-(((R)-6-(naphthalen-2-ylmethyl)-2,3-dioxopiperazin-1-yl)methyl)pyrrolidin-1-yl)propan-2-yl)-piperazine-2,3-dione (at pH 7.5 and 37°C) [Knapinska 2015]; 0.0084 mM for (S)-4-(2-((3S,5S,7S)-adamantan-1-yl)ethyl)-1-((S)-1-(4-hydroxyphenyl)-3-((S)-2-(((R)-6-(naphthalen-2-ylmethyl)-2,3-dioxopiperazin-1-yl)methyl)pyrrolidin-1-yl)propan-2-yl)-5-(naphthalen-2-ylmethyl)piperazine-2,3-dione (at pH 7.5 and 37°C) [Knapinska 2015]; 0.0085 mM for (S)-5-benzyl-1-((R)-1-((S)-2-(((S)-6-benzyl-2,3-dioxopiperazin-1-yl)methyl)pyrrolidin-1-yl)-3-cyclohexylpropan-2-yl)-4-phenethylpiperazine-2,3-dione (at pH 7.5 and 37°C) [Knapinska 2015]; 0.01 mM for (S)-4-((3S,5S,7S)-adamantan-1 -ylmethyl)-1-((S)-1-((S)-2-(((S)-2,3-dioxo-6-propylpiperazin-1-yl)methyl)pyrrolidin-1-yl)-3-(4-hydroxyphenyl)propan-2-yl)-5-(4-hydroxybenzyl)piperazine-2,3-dione (at pH 7.5 and 37°C) [Knapinska 2015]; 0.01 mM for (S)-4-((4-(tert-butyl)cyclohexyl)methyl)-1-((S)-1-((S)-2-(((S)-2,3-dioxo-6-propylpiperazin-1-yl)methyl)pyrrolidin-1-yl)-3-(4-hydroxyphenyl)propan-2-yl)-5-(4-hydroxybenzyl)piperazine-2,3-dione (at pH 7.5 and 37°C) [Knapinska 2015]; 0.01 mM for (S)-4-(2-((3S,5S,7S)-adamantan-1-yl)ethyl)-1-((S)-1-((S)-2-(((S)-2,3-dioxo-6-propylpiperazin-1-yl)methyl)pyrrolidin-1-yl)-3-(4-hydroxyphenyl)propan-2-yl)-5-(naphthalen-2-ylmethyl)piperazine-2,3-dione (at pH 7.5 and 37°C) [Knapinska 2015]; 0.011 mM for (S)-4-(2-(adamantan-1yl)ethyl)-1-((S)-1-((S)-2-(((S)-6-benzyl-2,3-dioxopiperazin-1-yl)methyl)pyrrolidin-1-yl)-3-phenylpropan-2-yl)-5-(4-hydroxybenzyl)piperazine-2,3-dione (at pH 7.5 and 37°C) [Knapinska 2015]; 0.015 mM for (5S)-1-((S)-1-((S)-2-(((S)-2,3-dioxo-6-propylpiperazin-1-yl)-methyl)pyrrolidin-1-yl)-3-(4-hydroxyphenyl)propan-2-yl)-5-(4-hydroxybenzyl)-4-(2-phenylbutyl)piperazine-2,3-dione (at pH 7.5 and 37°C) [Knapinska 2015]; 0.015 mM for (R)-4-(2-((3R,5R,7R)-adamantan-1-yl)ethyl)-5-(4-hydroxybenzyl)-1-((S)-1-(4-hydroxyphenyl)-3-((S)-2-(((R)-6-(naphthalen-2-ylmethyl)-2,3-dioxopiperazin-1-yl)methyl)pyrrolidin-1-yl)propan-2-yl)-piperazine-2,3-dione (at pH 7.5 and 37°C) [Knapinska 2015]
IC50 in Homo sapiens: 0.029 mM for (S)-4-(cyclohexylmethyl)-1-((S)-1-((S)-2-(((S)-2,3-dioxo-6-propylpiperazin-1-yl)methyl)pyrrolidin-1-yl)-3-(4-hydroxyphenyl)propan-2-yl)-5-(4-hydroxybenzyl)piperazine-2,3-dione (at pH 7.5 and 37°C) [Knapinska 2015]; 0.035 mM for (S)-4-(cyclopentylmethyl)-1-((S)-1-((S)-2-(((S)-2,3-dioxo-6-propylpiperazin-1-yl)methyl)pyrrolidin-1-yl)-3-(4-hydroxyphenyl)propan-2-yl)-5-(4-hydroxybenzyl)piperazine-2,3-dione (at pH 7.5 and 37°C) [Knapinska 2015]; 0.094 mM for (S)-4-(cyclobutylmethyl)-1-((S)-1-((S)-2-(((S)-2,3-dioxo-6-propylpiperazin-1-yl)methyl)pyrrolidin-1-yl)-3-(4-hydroxyphenyl)propan-2-yl)-5-(4-hydroxybenzyl)piperazine-2,3-dione (at pH 7.5 and 37°C) [Knapinska 2015]
KM in Homo sapiens: 1.3 mM for NH2-LAQAVRSSSR-OH [Jin 2002]; 0.003 mM for Glu(EDANS)-Pro-Leu-Ala-Gln-Ala-Val-Arg-Ser-Ser(4O-(beta-D-Gal-(1->3)-alpha-D-GalNAc))-Ser-Lys(DABCYL) (pH 7.5, 22°C) [Minond 2012]; 0.012 mM for Glu(EDANS)-Pro-Leu-Ala-Gln-Ala-Val-Arg-Ser-Ser-Ser-Lys(DABCYL) (pH 7.5, 22°C) [Minond 2012]; 0.003 mM for S80-glycosylated (EDANS)-EPLAQAVRSSSK-(DABCYL) (extracellular domain, 25°C, pH not specified in the publication) [Stawikowska 2013]; 0.0032 mM for S80-glycosylated (EDANS)-EPLAQAVRSSSK-(DABCYL) (extracellular domain, presence of L-galactose, 25°C, pH not specified in the publication) [Stawikowska 2013]; 0.0034 mM for (EDANS)-EPLAQAVRSSSK-(DABCYL) (catalytic domain, presence of L-galactose, 25°C, pH not specified in the publication) [Stawikowska 2013]; 0.004 mM for (EDANS)-EPLAQAVRSSSK-(DABCYL) (catalytic domain, 25°C, pH not specified in the publication) [Stawikowska 2013]; 0.004 mM for (EDANS)-EPLAQAVRSSSK-(DABCYL) (extracellular domain, presence of L-galactose, 25°C, pH not specified in the publication) [Stawikowska 2013]; 0.0069 mM for S80-glycosylated (EDANS)-EPLAQAVRSSSK-(DABCYL) (catalytic domain, 25°C, pH not specified in the publication) [Stawikowska 2013]; 0.0072 mM for (EDANS)-ELAQAVRSSSRK-(DABCYL) (extracellular domain, 25°C, pH not specified in the publication) [Stawikowska 2013]; 0.0076 mM for S80-glycosylated (EDANS)-ELAQAVRSSSRK-(DABCYL) (extracellular domain, 25°C, pH not specified in the publication) [Stawikowska 2013]; 0.01 mM for S80-glycosylated (EDANS)-EPLAQAVRSSSK-(DABCYL) (catalytic domain, presence of L-galactose, 25°C, pH not specified in the publication) [Stawikowska 2013]; 0.012 mM for (EDANS)-EPLAQAVRSSSK-(DABCYL) (extracellular domain, 25°C, pH not specified in the publication) [Stawikowska 2013]; 0.016 mM for (EDANS)-ELAQAVRSSSRK-(DABCYL) (catalytic domain, 25°C, pH not specified in the publication) [Stawikowska 2013]; 0.068 mM for S80-glycosylated (EDANS)-ELAQAVRSSSRK-(DABCYL) (catalytic domain, 25°C, pH not specified in the publication) [Stawikowska 2013]
kcat in Homo sapiens: 0.14 s-1 for Glu(EDANS)-Pro-Leu-Ala-Gln-Ala-Val-Arg-Ser-Ser-Ser-Lys(DABCYL) (pH 7.5, 22°C) [Minond 2012]; 0.25 s-1 for Glu(EDANS)-Pro-Leu-Ala-Gln-Ala-Val-Arg-Ser-Ser(4O-(beta-D-Gal-(1->3)-alpha-D-GalNAc))-Ser-Lys(DABCYL) (pH 7.5, 22°C) [Minond 2012]; 0.05 s-1 for (EDANS)-ELAQAVRSSSRK-(DABCYL) (catalytic domain, 25°C, pH not specified in the publication) [Stawikowska 2013]; 0.06 s-1 for (EDANS)-EPLAQAVRSSSK-(DABCYL) (catalytic domain, presence of L-galactose, 25°C, pH not specified in the publication) [Stawikowska 2013]; 0.07 s-1 for (EDANS)-EPLAQAVRSSSK-(DABCYL) (catalytic domain, 25°C, pH not specified in the publication) [Stawikowska 2013]; 0.08 s-1 for S80-glycosylated (EDANS)-ELAQAVRSSSRK-(DABCYL) (catalytic domain, 25°C, pH not specified in the publication) [Stawikowska 2013]; 0.08 s-1 for S80-glycosylated (EDANS)-EPLAQAVRSSSK-(DABCYL) (extracellular domain, presence of L-galactose, 25°C, pH not specified in the publication) [Stawikowska 2013]; 0.1 s-1 for (EDANS)-EPLAQAVRSSSK-(DABCYL) (extracellular domain, presence of L-galactose, 25°C, pH not specified in the publication) [Stawikowska 2013]; 0.14 s-1 for (EDANS)-EPLAQAVRSSSK-(DABCYL) (extracellular domain, 25°C, pH not specified in the publication) [Stawikowska 2013]; 0.2 s-1 for (EDANS)-ELAQAVRSSSRK-(DABCYL) (extracellular domain, 25°C, pH not specified in the publication) [Stawikowska 2013]; 0.22 s-1 for S80-glycosylated (EDANS)-EPLAQAVRSSSK-(DABCYL) (catalytic domain, 25°C, pH not specified in the publication) [Stawikowska 2013]; 0.25 s-1 for S80-glycosylated (EDANS)-EPLAQAVRSSSK-(DABCYL) (extracellular domain, 25°C, pH not specified in the publication) [Stawikowska 2013]; 0.36 s-1 for S80-glycosylated (EDANS)-EPLAQAVRSSSK-(DABCYL) (catalytic domain, presence of L-galactose, 25°C, pH not specified in the publication) [Stawikowska 2013]; 0.42 s-1 for S80-glycosylated (EDANS)-ELAQAVRSSSRK-(DABCYL) (extracellular domain, 25°C, pH not specified in the publication) [Stawikowska 2013]
kcat/KM in Homo sapiens: 12 mM-1 s-1 for Glu(EDANS)-Pro-Leu-Ala-Gln-Ala-Val-Arg-Ser-Ser-Ser-Lys(DABCYL) (pH 7.5, 22°C) [Minond 2012]; 76 mM-1 s-1 for Glu(EDANS)-Pro-Leu-Ala-Gln-Ala-Val-Arg-Ser-Ser(4O-(beta-D-Gal-(1->3)-alpha-D-GalNAc))-Ser-Lys(DABCYL) (pH 7.5, 22°C) [Minond 2012]; 1.1 mM-1 s-1 for S80-glycosylated (EDANS)-ELAQAVRSSSRK-(DABCYL) (catalytic domain, 25°C, pH not specified in the publication) [Stawikowska 2013]; 12 mM-1 s-1 for (EDANS)-EPLAQAVRSSSK-(DABCYL) (extracellular domain, 25°C, pH not specified in the publication) [Stawikowska 2013]; 17 mM-1 s-1 for (EDANS)-EPLAQAVRSSSK-(DABCYL) (catalytic domain, 25°C, pH not specified in the publication) [Stawikowska 2013]; 18 mM-1 s-1 for (EDANS)-EPLAQAVRSSSK-(DABCYL) (catalytic domain, presence of L-galactose, 25°C, pH not specified in the publication) [Stawikowska 2013]; 19 mM-1 s-1 for (EDANS)-EPLAQAVRSSSK-(DABCYL) (extracellular domain, presence of L-galactose, 25°C, pH not specified in the publication) [Stawikowska 2013]; 23 mM-1 s-1 for S80-glycosylated (EDANS)-EPLAQAVRSSSK-(DABCYL) (extracellular domain, presence of L-galactose, 25°C, pH not specified in the publication) [Stawikowska 2013]; 32 mM-1 s-1 for S80-glycosylated (EDANS)-EPLAQAVRSSSK-(DABCYL) (catalytic domain, 25°C, pH not specified in the publication) [Stawikowska 2013]; 36 mM-1 s-1 for S80-glycosylated (EDANS)-EPLAQAVRSSSK-(DABCYL) (catalytic domain, presence of L-galactose, 25°C, pH not specified in the publication) [Stawikowska 2013]; 61 mM-1 s-1 for S80-glycosylated (EDANS)-ELAQAVRSSSRK-(DABCYL) (extracellular domain, 25°C, pH not specified in the publication) [Stawikowska 2013]; 76 mM-1 s-1 for S80-glycosylated (EDANS)-EPLAQAVRSSSK-(DABCYL) (extracellular domain, 25°C, pH not specified in the publication) [Stawikowska 2013]
Function in Homo sapiens: malfunction (transient transfection with siRNAs targeting ADAM17, which ablates its expression by up to 90%, inhibits phenyl mercuric acetate-stimulated shedding activity by up to 70%, indicating that ADAM17 is the major sheddase) [Willems 2010]; physiological function (a cell-based ADAM17 assay is used to show that thiol isomerases, specifically protein disulfide isomerase, could be responsible for maintaining ADAM17 in an inactive form. Down-regulation of thiol isomerases, by changes in the redox environment markedly enhances ADAM17 activation) [Willems 2010]; physiological function (knockdown of both endogenous ADAM10 and endogenous ADAM17 by siRNA inhibits FcalphaR, i.e. Fc receptor for immunoglobulin A, shedding) [Peng 2010]; malfunction (to determine the involvement of ADAM10 and ADAM17 in G protein coupled receptor P2Y2 nucleotide receptor-mediated EGFR activation, human salivary gland cells are transfected with small interfering RNA targeting either ADAM10 or ADAM17 mRNA. Transfection of human salivary gland cells with ADAM10 or ADAM17 siRNA partially suppress EGFR and ERK1/2 phosphorylation induced by UTP, whereas co-transfection with both ADAM10 and ADAM17 siRNA almost completely preventd UTP-induced EGFR and ERK1/2 phosphorylation) [Ratchford 2010]; physiological function (ADAM10 and ADAM17 are activated by G protein-coupled receptor P2Y2) [Ratchford 2010]; physiological function (Notch1 signaling independent of ligands requires ADAM17, while ADAM10 is absolutely required for Notch1 signaling induced by ligands. Both proteases participate in signaling intrinsic to Notch mutations associated with leukemia) [Bozkulak 2009]; physiological function (granulocyte-macrophage colony-stimulating factor GM-CSF and interleukin-4 in combination potently up-regulate tumor necrosis factor-alpha coverting enzyme TACE and activity in monocytes, causing ectodomain shedding of macrophage colony-stimulating factor M-CSF receptor, resulting in the disruption of its phosphorylation by M-CSF as well as the induction of osteoclastogenesis from monocytes by M-CSF and receptor activator of nuclear factor-kappaB RANK ligand. TACE inhibition robustly causes the resumption of the surface expression of M-CSF receptor on monocytes, facilitating M-CSF-mediated phosphorylation of M-CSF receptor and macrophage/osteoclast differentiation while impairing GM-CSF- and IL-4-mediated dendritic cell differentiation from monocytes) [Hiasa 2009]; physiological function (addition of human recombinant TACE promotes gene expression of endothelial specific markers including vWF, CD31, VE-cadherin, Flk-1 and Flt-1 in differentiating rat marrow stromal cells. Inhibition of TACE with TAPI-2 or inhibition of TNF-alpha with Etanercept attenuates endothelial differentiation of marrow stromal cells in direct co-culture condition with rain microvascular endothelial cells) [Xu 2010]
Function in Homo sapiens: physiological function (small interfering RNA-mediated silencing of ADAM17 in AGS cells inhibits the repression of wild-type HKalpha promoter, i.e. gastric H, K-adenosine triphosphatase alpha-subunit promoter, and reduces ADAM17 activity and heparin-binding epidermal growth factor production, compared to controls) [Saha 2010]; physiological function (anti-Ro/SSA autoantibodies determine TACE pro-domain shedding suggesting that TACE activity is necessary for the release of TNF-alpha observed in anti-Ro/SSA autoantibody-stimulated cells. Adalimumab appears to be significantly more efficacious than Etanercept in preventing TACE activation caused by anti-Ro/SSA autoantibodies. Regulation of TACE may participate in the pathogenic role of autoantibodies and the modulation of TACE expression by TNF-alpha antagonists might contribute to the beneficial effect of these drugs in inflammatory and autoimmune diseases) [Sisto 2009a]; physiological function ADAM17 is physically associated with active extracellular signal-regulated kinases ERK1/2 and is phosphorylated at serine residues in an ERK-dependent manner in wounded cells [Yin 2009]; physiological function (inhibition and knockdown of ADAM17/TACE blocks the shedding of MHC class I-related chain. The recruitment of both enzyme and substrate to detergent-resistant membrane microdomains is crucial for efficient proteolysis) [Boutet 2009]; physiological function (shRNA-approach to knock down ADAM17 expression in Jurkat cells show that during early events of death receptor-mediated neutrophil apoptosis, L-selectin downregulation occurs primarily by ADAM17-mediated shedding. The downregulation of L-selectin occurs by ectodomain shedding) [Wang 2010]; physiological function (silencing of ADAM17 by siRNA leads to significant inhibition of cell proliferation compared to the control groups at 24, 48 and 72 hours, and apoptosis is significantly increased at 48 hours. Cells that received a combination of siRNA transfection and genistein treatment, show a further significant decrease of proliferation and increase in apoptosis compared with either treatment alone) [Liu 2009a]; physiological function (increased expression and shedding of fractalkine by endothelial cells under pro-inflammatory conditions is not regulated by an increased activity of ADAM-17) [Hurst 2009]; physiological function (silencing of ADAM17, but not ADAM15, expression using small interfering RNA interferes with endothelial cell invasion, resulting in decreased density of invading cells and decreased invasion distance. Stable endothelial cell lines expressing short hairpin RNA directed to ADAM17 are similarly inhibited. Expression of ADAM17 dominant negative mutant, but not ADAM10 or ADAM15 dominant negative mutants, decreases invasion density and distance. ADAM17 dominant negative mutant cells exhibit far greater numbers of protruding sprouts compared to control, suggesting an inability of extended processes to retract properly. Data suggest a role for ADAM17 in modulating endothelial sprouting events during angiogenesis) [Kwak 2009]

References:
[Jin 2002] Jin, G.; Huang, X.; Black, R.; Wolfson, M.; Rauch, C.; McGregor, H.; Ellestad, G.; Cowling, R. A Continuous fluorimetric assay for tumor necrosis factor-alpha converting enzyme (2002), Anal. Biochem., 302, 269-275.
[Murumkar 2009] Murumkar, P.R.; Gupta, S.D.; Zambre, V.P.; Giridhar, R.; Yadav, M.R. Development of predictive 3D-QSAR CoMFA and CoMSIA models for beta-aminohydroxamic acid-derived tumor necrosis factor-alpha converting enzyme inhibitors (2009), Chem. Biol. Drug Des., 73, 97-107.
[Willems 2010] Willems, S.H.; Tape, C.J.; Stanley, P.L.; Taylor, N.A.; Mills, I.G.; Neal, D.E.; McCafferty, J.; Murphy, G. Thiol isomerases negatively regulate the cellular shedding activity of ADAM17 (2010), Biochem. J., 428, 439-450.
[Peng 2010] Peng, M.; Guo, S.; Yin, N.; Xue, J.; Shen, L.; Zhao, Q.; Zhang, W. Ectodomain shedding of Fcalpha receptor is mediated by ADAM10 and ADAM17 (2010), Immunology, 130, 83-91.
[Ratchford 2010] Ratchford, A.M.; Baker, O.J.; Camden, J.M.; Rikka, S.; Petris, M.J.; Seye, C.I.; Erb, L.; Weisman, G.A. P2Y2 nucleotide receptors mediate metalloprotease-dependent phosphorylation of epidermal growth factor receptor and ErbB3 in human salivary gland cells (2010), J. Biol. Chem., 285, 7545-7555.
[Bozkulak 2009] Bozkulak, E.C.; Weinmaster, G. Selective use of ADAM10 and ADAM17 in activation of Notch1 signaling (2009), Mol. Cell. Biol., 29, 5679-5695.
[Hiasa 2009] Hiasa, M.; Abe, M.; Nakano, A.; Oda, A.; Amou, H.; Kido, S.; Takeuchi, K.; Kagawa, K.; Yata, K.; Hashimoto, T.; Ozaki, S.; Asaoka, K.; Tanaka, E.; Moriyama, K.; Matsumoto, T. GM-CSF and IL-4 induce dendritic cell differentiation and disrupt osteoclastogenesis through M-CSF receptor shedding by up-regulation of TNF-alpha converting enzyme (TACE) (2009), Blood, 114, 4517-4526.
[Xu 2010] Xu, J.; Liu, X.; Chen, J.; Zacharek, A.; Cui, X.; Savant-Bhonsale, S.; Chopp, M.; Liu, Z. Cell-cell interaction promotes rat marrow stromal cell differentiation into endothelial cell via activation of TACE/TNF-alpha signaling (2010), Cell Transplant., 19, 43-53.
[Saha 2010] Saha, A.; Backert, S.; Hammond, C.E.; Gooz, M.; Smolka, A.J. Helicobacter pylori CagL activates ADAM17 to induce repression of the gastric H, K-ATPase alpha subunit (2010), Gastroenterology, 139, 239-248.
[Sisto 2009a] Sisto, M.; Lisi, S.; Lofrumento, D.D.; Caprio, S.; Mitolo, V.; DAmore, M. TNF blocker drugs modulate human TNF-alpha-converting enzyme pro-domain shedding induced by autoantibodies (2009), Immunobiology, 215, 874-883.
[Yin 2009] Yin, J.; Yu, F. ERK1/2 mediate wounding- and G-protein-coupled receptor ligands -induced EGFR activation via regulating ADAM17 and HB-EGF shedding (2009), Invest. Ophthalmol. Vis. Sci., 50, 132-139.
[Boutet 2009] Boutet, P.; Agüera-Gonzalez, S.; Atkinson, S.; Pennington, C.; Edwards, D.; Murphy, G.; Reyburn, H.; Valés-Gómez, M. Cutting edge: The metalloproteinase ADAM17/TNF-alpha-converting enzyme regulates proteolytic shedding of the MHC class I-related chain B protein (2009), J. Immunol., 182, 49-53.
[Wang 2010] Wang, Y.; Zhang, A.C.; Ni, Z.; Herrera, A.; Walcheck, B. ADAM17 activity and other mechanisms of soluble L-selectin production during death receptor-induced leukocyte apoptosis (2010), J. Immunol., 184, 4447-4454.
[Liu 2009a] Liu, Y.; Wang, Z.; Ji, Y.; Li, F. siRNA of ADAM17 gene induces apoptosis, proliferation inhibition and enhances the effects of genistein on HepG2 cells (2009), J. Nanjing Med. Univ., 23, 127-131.
[Hurst 2009] Hurst, L.A.; Bunning, R.A.; Couraud, P.O.; Romero, I.A.; Weksler, B.B.; Sharrack, B.; Woodroofe, M.N. Expression of ADAM-17, TIMP-3 and fractalkine in the human adult brain endothelial cell line, hCMEC/D3, following pro-inflammatory cytokine treatment (2009), J. Neuroimmunol., 210, 108-112.
[Kwak 2009] Kwak, H.I.; Mendoza, E.A.; Bayless, K.J. ADAM17 co-purifies with TIMP-3 and modulates endothelial invasion responses in three-dimensional collagen matrices (2009), Matrix Biol., 28, 470-479.
[Zhao 2011] Zhao, Y.; Yu, J.; Gu, J.; Huang, W. The evaluation of inhibitive effectiveness of the tumour necrosis factor-alpha converting enzyme selective inhibitors by HPLC (2011), J. Enzyme Inhib. Med. Chem., 26, 181-187.
[Kuruppu 2014] Kuruppu, S.; Rajapakse, N.W.; Minond, D.; Smith, A.I. Production of soluble neprilysin by endothelial cells (2014), Biochem. Biophys. Res. Commun., 446, 423-427.
[Minond 2012] Minond, D.; Cudic, M.; Bionda, N.; Giulianotti, M.; Maida, L.; Houghten, R.; Fields, G. Discovery of novel inhibitors of a disintegrin and metalloprotease 17 (ADAM17) using glycosylated and non-glycosylated substrates (2012), J. Biol. Chem., 287, 36473-36487.
[Stawikowska 2013] Stawikowska, R.; Cudic, M.; Giulianotti, M.; Houghten, R.; Fields, G.; Minond, D. Activity of ADAM17 (a disintegrin and metalloprotease 17) is regulated by its noncatalytic domains and secondary structure of its substrates (2013), J. Biol. Chem., 288, 22871-22879.
[Knapinska 2015] Knapinska, A.M.; Dreymuller, D.; Ludwig, A.; Smith, L.; Golubkov, V.; Sohail, A.; Fridman, R.; Giulianotti, M.; LaVoi, T.M.; Houghten, R.A.; Fields, G.B.; Minond, D. SAR studies of exosite-binding substrate-selective inhibitors of a disintegrin and metalloprotease 17 (ADAM17) and application as selective in vitro probes (2015), J. Med. Chem., 58, 5808-5824 .